Kluyveromyces_marxianus-GEM: Riboflavin metabolism
Organism: Kluyveromyces marxianus
12 reactions and 11 genes.

- FAD + H2O → AMP + FMN + 2 H+ in the cytoplasm. FAD nucleotidohydrolase (EC 3.6.1.9, 3.6.1.18), encoded by NPP1.
- ATP + FMN + H+ → diphosphate + FAD in the cytoplasm. ATP:FMN adenylyltransferase (EC 2.7.7.2), encoded by FAD1.
- FMN + H2O → phosphate + riboflavin in the cytoplasm. riboflavin-5-phosphate phosphohydrolase (acid optimum) (EC 3.1.3.2), encoded by KLMA_40003 or LTP1.
- ATP + riboflavin → ADP + FMN + H+ in the cytoplasm. ATP:riboflavin 5'-phosphotransferase (EC 2.7.1.26), encoded by FMN1.
- GTP + 3 H2O → 2,5-diamino-4-hydroxy-6-(5-phosphoribosylamino)pyrimidine + diphosphate + formate + 3 H+ in the cytoplasm. GTP 7,8-8,9-dihydrolase (diphosphate-forming) (EC 3.5.4.25), encoded by RIB1.
- 2,5-diamino-4-hydroxy-6-(5-phosphoribosylamino)pyrimidine + H+ + NADH ⇌ 2,5-diamino-6-(5-phospho-D-ribitylamino)pyrimidin-4(3H)-one + NAD in the cytoplasm. 2,5-diamino-6-(5-phospho-D-ribitylamino)pyrimidin-4(3H)-one:NAD+ 1'-oxidoreductase (EC 1.1.1.302), encoded by RIB7.
- 2,5-diamino-4-hydroxy-6-(5-phosphoribosylamino)pyrimidine + H+ + NADPH ⇌ 2,5-diamino-6-(5-phospho-D-ribitylamino)pyrimidin-4(3H)-one + NADP(+) in the cytoplasm. 2,5-diamino-6-(5-phospho-D-ribitylamino)pyrimidin-4(3H)-one:NADP+ 1'-oxidoreductase (EC 1.1.1.302), encoded by RIB7.
- 2,5-diamino-6-(5-phospho-D-ribitylamino)pyrimidin-4(3H)-one + H+ + H2O ⇌ 5-amino-6-(5-phosphoribitylamino)uracil + ammonium in the cytoplasm. 2,5-diamino-6-(5-phospho-D-ribitylamino)pyrimidin-4(3H)-one 2-aminohydrolase, encoded by RIB2.
- 5-amino-6-(5-phosphoribitylamino)uracil + H2O → 5-amino-6-(D-ribitylamino)uracil + phosphate in the cytoplasm. 5-amino-6-(5-phosphoribitylamino)uracil[c]+H2O[c]=>5-amino-6-(D-ribitylamino)uracil[c]+phosphate[c] (EC 3.1.3.-), encoded by RIB3.
- 2-hydroxy-3-oxobutyl phosphate + 5-amino-6-(D-ribitylamino)uracil → 6,7-dimethyl-8-(1-D-ribityl)lumazine + 3 H+ + 2 H2O + phosphate in the cytoplasm. 5-amino-6-(D-ribitylamino)uracil butanedionetransferase (EC 2.5.1.78), encoded by RIB4.
- 2 6,7-dimethyl-8-(1-D-ribityl)lumazine + H+ → 5-amino-6-(D-ribitylamino)uracil + riboflavin in the cytoplasm. 6,7-Dimethyl-8-(1-D-ribityl)lumazine:6,7-dimethyl-8-(1-D-ribityl)lumazine 2,3-butanediyltransferase (EC 2.5.1.9), encoded by RIB5.
- D-ribulose 5-phosphate + H+ ⇌ 2-hydroxy-3-oxobutyl phosphate + formate in the cytoplasm. D-ribulose 5-phosphate formate-lyase (L-3,4-dihydroxybutan-2-one 4-phosphate-forming) (EC 4.1.99.12), encoded by RIB3.